SEED subsystem: Macromolecular synthesis operon

Functional roles, each with the reactions it catalyses.

Carbamoyl-phosphate synthase large chain (EC 6.3.5.5)
  H2O + 2 ATP + L-Glutamine + H2CO3 <=> 2 ADP + Phosphate + L-Glutamate + 2 H+ + Carbamoylphosphate (rxn00414)
Carbamoyl-phosphate synthase small chain (EC 6.3.5.5)
  H2O + 2 ATP + L-Glutamine + H2CO3 <=> 2 ADP + Phosphate + L-Glutamate + 2 H+ + Carbamoylphosphate (rxn00414)
SSU ribosomal protein S21p
  (nothing) <=> Protein biosynthesis (rxn13782)
DNA primase (EC 2.7.7.-)
  (nothing) <=> DNA replication (rxn13783)
RNA polymerase sigma factor RpoD
  (nothing) <=> RNA transcription (rxn13784)

Class: Cell Division and Cell Cycle > Control of Macromolecuar Synthesis